N-methylolacrylamide
Mus musculus, Comparative Toxicogenomics Database, MeSH C066443

N-methylolacrylamide results in increased expression of mRNA:
- Acsm1, Ces1g, Nqo1 (PMID 17311802)

N-methylolacrylamide results in decreased expression of mRNA:
- Ephx1 (PMID 17311802)

N-methylolacrylamide results in increased activity of protein:
- Nfe2l2 (PMID 30114225)

N-methylolacrylamide results in decreased activity of protein:
- Stat5b (PMID 30114225)
